# Pdp1 (PAR-domain protein 1)

Organism: Drosophila melanogaster
Source: DroID transcription factor to gene interactions

Targets from REDfly-18-JAN-11 (1):
Tm1
